Pathway: lipopolysaccharide biosynthesis
Organism: Edwardsiella ictaluri (strain 93-146)

Class: Bacterial outer membrane biogenesis

Member: UDP-4-amino-4-deoxy-L-arabinose--oxoglutarate aminotransferase, gene arnB (NT01EI_1413), UniProt C5BDQ4, EC 2.6.1.87
  UDP-4-amino-4-deoxy-beta-L-arabinose + 2-oxoglutarate = UDP-beta-L-threo-pentopyranos-4-ulose + L-glutamate [RHEA:24710]
  Cofactors: pyridoxal 5'-phosphate
  Function: Catalyzes the conversion of UDP-4-keto-arabinose (UDP-Ara4O) to UDP-4-amino-4-deoxy-L-arabinose (UDP-L-Ara4N). The modified arabinose is attached to lipid A and is required for resistance to polymyxin and cationic antimicrobial peptides.
  Evidence for the pathway: by sequence model
Member: Undecaprenyl-phosphate 4-deoxy-4-formamido-L-arabinose transferase, gene arnC (NT01EI_1414), UniProt C5BDQ5, EC 2.4.2.53
  UDP-4-deoxy-4-formamido-beta-L-arabinose + di-trans,octa-cis-undecaprenyl phosphate = 4-deoxy-4-formamido-alpha-L-arabinopyranosyl di-trans,octa-cis-undecaprenyl phosphate + UDP [RHEA:27722]
  Location: Cell inner membrane; Multi-pass membrane protein
  Function: Catalyzes the transfer of 4-deoxy-4-formamido-L-arabinose from UDP to undecaprenyl phosphate. The modified arabinose is attached to lipid A and is required for resistance to polymyxin and cationic antimicrobial peptides.
  Evidence for the pathway: by sequence model
Member: 2-dehydro-3-deoxyphosphooctonate aldolase, gene kdsA (NT01EI_1567), UniProt C5B817, EC 2.5.1.55
  D-arabinose 5-phosphate + phosphoenolpyruvate + H2O = 3-deoxy-alpha-D-manno-2-octulosonate-8-phosphate + phosphate [RHEA:14053]
  Location: Cytoplasm
  Evidence for the pathway: by sequence model
Member: 3-deoxy-manno-octulosonate cytidylyltransferase, gene kdsB (NT01EI_2447), UniProt C5BAD7, EC 2.7.7.38
  3-deoxy-alpha-D-manno-oct-2-ulosonate + CTP = CMP-3-deoxy-beta-D-manno-octulosonate + diphosphate [RHEA:23448]
  Location: Cytoplasm
  Function: Activates KDO (a required 8-carbon sugar) for incorporation into bacterial lipopolysaccharide in Gram-negative bacteria.
  Evidence for the pathway: by sequence model
